MNXR124745: unspecific monooxygenase

Reaction: testosterone (MNXM1363892) + O2 (MNXM735438) + NADPH (MNXM738702) = formate (MNXM39) + NADP(+) (MNXM5) + 17beta-estradiol (MNXM733896) + H2O (WATER)
Not balanced or not checked.
EC numbers: 1.14.14.1 (unspecific monooxygenase)

The same reaction in each source database:
- SABIO-RK 9545: H+ + NADPH + O2 + Testosterone = H2O + NADP+ + Formate + Estradiol-17beta
